IZH1 (SGD:S000002900)
GO-CAM causal activity model. Organism: Saccharomyces cerevisiae S288C.

Annotated activities:
- IZH1 acts in intracellular zinc ion homeostasis [mutant phenotype: PMID 15060275]
- IZH1 has no recorded molecular function [no data found: GO_REF:0000015]
Other statements:
- IZH1 (located in endoplasmic reticulum) [high throughput direct assay: PMID 14562095]